Pathway: S-adenosyl-L-methionine biosynthesis
Organism: Clostridium novyi (strain NT)

Class: Amino-acid biosynthesis

Sub-pathway: S-adenosyl-L-methionine from L-methionine
Step 1 of 1: S-adenosylmethionine synthase, gene metK (NT01CX_0516), UniProt A0Q2Y4, EC 2.5.1.6
  L-methionine + ATP + H2O = S-adenosyl-L-methionine + phosphate + diphosphate [RHEA:21080]
  Cofactors: Mg(2+), K(+)
  Location: Cytoplasm
  Function: Catalyzes the formation of S-adenosylmethionine (AdoMet) from methionine and ATP. The overall synthetic reaction is composed of two sequential steps, AdoMet formation and the subsequent tripolyphosphate hydrolysis which occurs prior to release of AdoMet from the enzyme.
  Evidence for the pathway: by sequence model
